Tanc2 (MGI:MGI:2444121)
Organism: Mus musculus
Type: Gene Ontology causal activity model

Annotated activities:
- Tanc2 acts causally upstream of or within in utero embryonic development [mutant phenotype: PMID 21068316]
- Tanc2 has no recorded molecular function [no data found: GO_REF:0000015]